MNXR110415: reaction in the MetaNetX namespace

Reaction: 8 malonyl-CoA (MNXM1106093) + malonamoyl-CoA (MNXM6324) + Acyl-carrier protein (MNXM740694) = 8 CO2 (MNXM13) + 9 CoA (MNXM727276) + 18-Carbamoyl-3,5,7,9,11,13,15,17-octaoxo-octadecanoyl-[acp] (MNXM7594)
Not balanced or not checked.
Compounds:
- malonyl-CoA (MNXM1106093; chebi:57384), C24H33N7O19P3S, charge -5, SMILES CC(C)(COP(=O)([O-])OP(=O)([O-])OC[C@H]1O[C@@H](N2C=NC3=C2N=CN=C3N)[C@H](O)[C@@H]1OP(=O)([O-])[O-])[C@@H](O)C(=O)NCCC(=O)NCCSC(=O)CC(=O)[O-]
- malonamoyl-CoA (MNXM6324; chebi:28334), C24H39N8O18P3S, charge 0, SMILES CC(C)(COP(=O)(O)OP(=O)(O)OC[C@H]1O[C@@H](N2C=NC3=C2N=CN=C3N)[C@H](O)[C@@H]1OP(=O)(O)O)[C@@H](O)C(=O)NCCC(=O)NCCSC(=O)CC(N)=O
- Acyl-carrier protein (MNXM740694; keggC:C00229), H4S*, charge 0, SMILES [H]S[*]([H])([H])[H]
- CO2 (MNXM13; chebi:16526), CO2, charge 0, SMILES O=C=O
- CoA (MNXM727276; chebi:57287), C21H32N7O16P3S, charge -4, SMILES CC(C)(COP(=O)([O-])OP(=O)([O-])OC[C@H]1O[C@@H](N2C=NC3=C2N=CN=C3N)[C@H](O)[C@@H]1OP(=O)([O-])[O-])[C@@H](O)C(=O)NCCC(=O)NCCS
- 18-Carbamoyl-3,5,7,9,11,13,15,17-octaoxo-octadecanoyl-[acp] (MNXM7594; chebi:31060), C19H20NO10S*, charge 0, SMILES [*]SC(=O)CC(=O)CC(=O)CC(=O)CC(=O)CC(=O)CC(=O)CC(=O)CC(=O)CC(N)=O
EC numbers: 2.3.1.-

The same reaction in each source database:
- KEGG R06641: Malonamoyl-CoA + 8 Malonyl-CoA + Acyl-carrier protein <=> 18-Carbamoyl-3,5,7,9,11,13,15,17-octaoxooctadecanoyl-[acp] + 8 CO2 + 9 CoA
